Pathway figure: EBV-induced oncogenesis through the TGFB signaling pathway
Paper: Signaling pathways of EBV-induced oncogenesis. Yin Luo, et al. Cancer Cell Int. 2021;21:93. PMC7868022, F5
Automatic matches of the figure's words to Homo sapiens gene names (unchecked): SMAD2, SMAD3, SMAD4

Caption: EBV-induced oncogenesis through the TGF-β signaling pathway. After TGF-β is stimulated, it activates Smad2 and Smad3 and then combines with Smad4 to enter the nucleus to regulate transcription, inhibit cell proliferation signals, and promote apoptosis of injured cells. LMP2A and EBNA1 can destabilize Smad2, thereby inhibiting the proliferation-inhibiting signal produced by TGF-β. Cells that have been infected with EBV can promote the activation of the TGF-β signaling pathway and increase the expression of the BZLF1 gene, leading to increased viral replication and enhanced infectivity of EBV
